# nurim
KEGG ortholog K29132
Symbol: NRM

Genes in model organisms
Drosophila melanogaster (fruit fly): CG7655
